Reaction: 2 H(+) + NADPH + heptanoate = NADP(+) + heptanal + H2O
Mass and charge balanced.
Compounds:
- H(+) (MNXM1; mnx:PROTON), H, charge 1, SMILES [H+]
- NADPH (MNXM738702; chebi:57783), C21H26N7O17P3, charge -4, SMILES NC(=O)C1=CN([C@@H]2O[C@H](COP(=O)([O-])OP(=O)([O-])OC[C@H]3O[C@@H](N4C=NC5=C4N=CN=C5N)[C@H](OP(=O)([O-])[O-])[C@@H]3O)[C@@H](O)[C@H]2O)C=CC1
- heptanoate (MNXM7416; chebi:32362), C7H13O2, charge -1, SMILES CCCCCCC(=O)[O-]
- NADP(+) (MNXM5; chebi:58349), C21H25N7O17P3, charge -3, SMILES NC(=O)C1=CC=C[N+]([C@@H]2O[C@H](COP(=O)([O-])OP(=O)([O-])OC[C@H]3O[C@@H](N4C=NC5=C4N=CN=C5N)[C@H](OP(=O)([O-])[O-])[C@@H]3O)[C@@H](O)[C@H]2O)=C1
- heptanal (MNXM8711; chebi:34787), C7H14O, charge 0, SMILES CCCCCCC=O
- H2O (WATER; mnx:WATER), H2O, charge 0, SMILES [H]O[H]

The same reaction in each source database:
- SABIO-RK: H2O + NADP+ + Heptanal = H+ + NADPH + Heptanoate
- ModelSEED: H2O + NADP + Heptanal = NADPH + 2 H+ + HPA

Names: aldehyde dehydrogenase [NAD(P)+]; ALDEHYDE-DEHYDROGENASE-NADORNOP+-RXN.c.metaexp.CPD-7619_CPD-7620_NADP_NADPH; ALDH; aldehyde:NAD(P)+ oxidoreductase; aldehyde dehydrogenase (NAD(+)); aldehyde dehydrogenase [NAD(P)(+)]
EC numbers: 1.2.1.3 (aldehyde dehydrogenase (NAD(+))); 1.2.1.5 (aldehyde dehydrogenase [NAD(P)(+)])
Source identifiers: SABIO-RK 13575, ModelSEED rxn36514
MetaNetX MNXR132146
